MNXR109449: R05277

Reaction: 4-carboxy-4'-sulfoazobenzene (MNXM10178) = 4-aminobenzoate (MNXM421) + 4-aminobenzenesulfonate (MNXM6105)
Not balanced or not checked.
Compounds:
- 4-carboxy-4'-sulfoazobenzene (MNXM10178; chebi:28585), C13H10N2O5S, charge 0, SMILES O=C(O)C1=CC=C(/N=N/C2=CC=C(S(=O)(=O)O)C=C2)C=C1
- 4-aminobenzoate (MNXM421; chebi:17836), C7H6NO2, charge -1, SMILES NC1=CC=C(C(=O)[O-])C=C1
- 4-aminobenzenesulfonate (MNXM6105; chebi:20313), C6H6NO3S, charge -1, SMILES NC1=CC=C(S(=O)(=O)[O-])C=C1
EC numbers: 1.7.1.-

The same reaction in each source database:
- KEGG R05277: 4-Aminobenzenesulfonate + 4-Aminobenzoate <=> 4-Carboxy-4'-sulfoazobenzene + 4 H+
- ModelSEED rxn03589 (R05277): ABEE + Sulfanilic acid = 4 H+ + 4-Carboxy-4'-sulfoazobenzene
